Relations of Homo sapiens 3-hydroxy-L-kynurenine in Recon X, through Pathway Commons
These relations were computed from reaction records, so a cited paper may support only one of the underlying steps.

3-hydroxy-L-kynurenine is produced from L-glutamate(1-) [PMID 8908429, 10559215]; L-kynurenine [PMID 9237672, 10672018]; xanthurenate [PMID 8908429, 10559215].
3-hydroxy-L-kynurenine is used to produce 3-hydroxyanthranilate [PMID 9180257]; 3-hydroxykynurenamine; 4-(2-amino-3-hydroxyphenyl)-2,4-dioxobutanoic acid [PMID 13357462]; L-alanine [PMID 9180257]; L-glutamate(1-) [PMID 8908429, 10559215, 13357462]; xanthurenate [PMID 8908429, 10559215].
3-hydroxy-L-kynurenine reacts with 2-oxoglutarate(2-) [PMID 8908429, 10559215, 13357462].